Characterised fungal biosynthetic genes: aurovertin A (FunBGCs)

Organism: Calcarisporium arbuscula NRRL 3705

Genes, in cluster order
- aurE (ALD83631.1; 136 aa, +): SnoaL-like domain-containing protein AurE

References: PMID 26340065